misacylated tRNA editing

Organism: Escherichia coli K-12 MG1655
Source: EcoCyc 27.1

Identifier: PWY-8455
Synonyms: mischarged tRNA editing
Pathway class: Nucleic Acid Processing

Steps:
1. an L-amino acid + ATP + H+ => an adenylated L-amino acid + diphosphate (RXN-23880)
   no enzyme is linked to this step in the database
2. an adenylated L-amino acid + an uncharged tRNA => a misacylated tRNA + AMP + H+ (RXN-23882)
   no enzyme is linked to this step in the database
3. a misacylated tRNA + H2O => an uncharged tRNA + an L-amino acid + H+ (EC 3.1.1; RXN-23884)
   no enzyme is linked to this step in the database
4. an adenylated L-amino acid + H2O => an L-amino acid + AMP + 2 H+ (RXN-23881)
   no enzyme is linked to this step in the database
   follows step 1
